Compound Elicitors on the Biosynthesis of Triterpenoids and Activity of Defense Enzymes from Inonotus hispidus (Basidiomycetes)
Effects of Compound Elicitors on the Biosynthesis of Triterpenoids and Activity of Defense Enzymes from Inonotus hispidus (Basidiomycetes). Jiao Zhou, et al. Molecules. 2022 May;27(9):2618. PMC9102530, F8

Conceptual diagram of the effects of MeJA and oleic acid on terpene biosynthesis in I. hispidus, based on the results of this study. In plants, MeJA triggers a transcriptional rearrangement in the nucleus, which then starts a coordinated transcriptional response leading to an upregulation of the MEP pathway and oxidative stress. The red color indicates an increase and a decrease in metabolite abundance compared with untreated cells. MEP: 2-C-methyl-D-erythritol 4-phosphate; ROS: reactive oxygen species.

Possible Homo sapiens genes, matched automatically to the figure's text: PAM, LRIT1, SHCBP1, CAT, CRAT, GLYAT, SOD1, SOD2, SOD3, CTSL, NLN
